GLS2 (Homo sapiens): relations recorded in Comparative Toxicogenomics Database
This database curates links between chemicals and genes. Its gene-to-gene pairs are inferred by rule, often only because both genes are linked to the same chemical, so the cited papers may not show a direct effect.

GLS2 has its expression controlled by NOG [PMID 27188386]; PPARA [PMID 19710929]; TGFB1 [PMID 30165855].
GLS2 is affected by 17beta-estradiol [PMID 20106945, 30165855, 32145629]; 2,3,7,8-tetrachlorodibenzodioxine [PMID 16054898, 16984957, 18796159, 20106945, 20959002, 21215274 and 2 more]; N(alpha)-methyl-L-tryptophan [PMID 31054353]; O-methyleugenol [PMID 32234424]; Resveratrol [PMID 26667767]; acrolein [PMID 32845096]; aflatoxin B1 [PMID 20106945, 21632981, 21641981, 22100608, 27153756]; benzo[a]pyrene [PMID 20106945, 21632981, 22316170, 26238291, 27901495, 32234424]; carbamazepine [PMID 25979313]; cisplatin [PMID 27392435, 30871063]; copper(II) sulfate [PMID 19549813]; cyclosporin A [PMID 20106945, 25562108]; dimethylarsinic acid [PMID 17720352]; dorsomorphin [PMID 27188386]; doxorubicin [PMID 28940058, 30031762]; entinostat [PMID 26272509, 27188386]; ethylbenzene [PMID 33438815]; etoposide [PMID 21527772, 29397400]; lipopolysaccharide [PMID 26667767]; nickel atom [PMID 24768652]; ozone [PMID 32845096]; paracetamol [PMID 22230336, 25704631, 29067470, 33387578]; perfluorononanoic acid [PMID 32588087]; pirinixic acid [PMID 19710929]; quercetin [PMID 21632981].
GLS2 is affected by silicon dioxide [PMID 25895662]; sodium arsenite [PMID 29301061]; sunitinib [PMID 31533062]; toluene [PMID 33438815]; urethane [PMID 28818685]; valproic acid [PMID 25064622, 25979313, 29154799]; xylene [PMID 33438815].